shikonin
Mus musculus, Comparative Toxicogenomics Database, MeSH C016101

Shikonin results in decreased expression of protein:
- Gpx4, Slc7a11 (PMID 37268198)

Shikonin results in increased expression of protein:
- Atf3 (PMID 37268198)

Interactions in context:
- shikonin inhibits the reaction [Antigen-Antibody Complex results in increased expression of ATF3 mRNA] (PMID 25451590)
- shikonin inhibits the reaction [Antigen-Antibody Complex results in increased expression of AXUD1 mRNA] (PMID 25451590)
- shikonin inhibits the reaction [Calcimycin results in increased expression of AXUD1 mRNA] (PMID 25451590)
- shikonin inhibits the reaction [Benzene results in increased expression of CASP3 mRNA] (PMID 36306860)
- shikonin inhibits the reaction [Benzene results in increased expression of CASP7 mRNA] (PMID 36306860)
- shikonin inhibits the reaction [Benzene results in increased cleavage of CASP9 protein] (PMID 36306860)
- shikonin inhibits the reaction [Benzene results in increased expression of CASP9 mRNA] (PMID 36306860)
- shikonin inhibits the reaction [Antigen-Antibody Complex results in increased expression of CCL1 mRNA] (PMID 25451590)
- shikonin inhibits the reaction [Antigen-Antibody Complex results in increased expression of CCL4 mRNA] (PMID 25451590)
- shikonin inhibits the reaction [Calcimycin results in increased expression of CCL4 mRNA] (PMID 25451590)
- shikonin inhibits the reaction [Antigen-Antibody Complex results in increased expression of CCL7 mRNA] (PMID 25451590)
- shikonin inhibits the reaction [Calcimycin results in increased expression of CCL7 mRNA] (PMID 25451590)
- shikonin inhibits the reaction [[Tobacco Smoke Pollution results in increased abundance of Particulate Matter] which results in decreased expression of CDH1 protein] (PMID 35787437)
- shikonin inhibits the reaction [[Tobacco Smoke Pollution results in increased abundance of Particulate Matter] which results in increased expression of CDH2 protein] (PMID 35787437)
- shikonin inhibits the reaction [Antigen-Antibody Complex results in increased expression of CSF1 mRNA] (PMID 25451590)
- shikonin inhibits the reaction [[Tobacco Smoke Pollution results in increased abundance of Particulate Matter] which results in increased expression of CXCL1 protein] (PMID 35787437)
- shikonin inhibits the reaction [Antigen-Antibody Complex results in increased expression of DUSP1 mRNA] (PMID 25451590)
- shikonin inhibits the reaction [Calcimycin results in increased expression of DUSP1 mRNA] (PMID 25451590)
- shikonin inhibits the reaction [Calcimycin results in increased expression of DUSP6 mRNA] (PMID 25451590)
- shikonin inhibits the reaction [Antigen-Antibody Complex results in increased expression of EGR2 mRNA] (PMID 25451590)
- shikonin inhibits the reaction [Calcimycin results in increased expression of EGR2 mRNA] (PMID 25451590)
- shikonin inhibits the reaction [Antigen-Antibody Complex results in increased expression of EGR3 mRNA] (PMID 25451590)
- shikonin inhibits the reaction [Calcimycin results in increased expression of EGR3 mRNA] (PMID 25451590)
- shikonin inhibits the reaction [Antigen-Antibody Complex results in increased expression of FOS mRNA] (PMID 25451590)
- shikonin inhibits the reaction [Calcimycin results in increased expression of FOS mRNA] (PMID 25451590)
- shikonin inhibits the reaction [Antigen-Antibody Complex results in increased expression of FOSB mRNA] (PMID 25451590)
- shikonin inhibits the reaction [Calcimycin results in increased expression of FOSB mRNA] (PMID 25451590)
- shikonin inhibits the reaction [Antigen-Antibody Complex results in increased expression of IL13 mRNA] (PMID 25451590)
- shikonin inhibits the reaction [Calcimycin results in increased expression of IL13 mRNA] (PMID 25451590)
- shikonin inhibits the reaction [Benzene results in increased expression of IL1B mRNA] (PMID 36306860)
- shikonin inhibits the reaction [Calcimycin results in increased expression of JUN mRNA] (PMID 25451590)
- shikonin inhibits the reaction [Antigen-Antibody Complex results in increased expression of MAP3K8 mRNA] (PMID 25451590)
- shikonin inhibits the reaction [Calcimycin results in increased expression of MAP3K8 mRNA] (PMID 25451590)
- shikonin inhibits the reaction [Calcimycin results in increased expression of MT2 mRNA] (PMID 25451590)
- shikonin inhibits the reaction [Benzene results in increased expression of and affects the localization of NFE2L2 protein] (PMID 36306860)
- shikonin inhibits the reaction [Antigen-Antibody Complex results in increased expression of NFKBID mRNA] (PMID 25451590)
- shikonin inhibits the reaction [Calcimycin results in increased expression of NFKBID mRNA] (PMID 25451590)
- shikonin inhibits the reaction [Antigen-Antibody Complex results in increased expression of NFKBIZ mRNA] (PMID 25451590)
- shikonin inhibits the reaction [Calcimycin results in increased expression of NFKBIZ mRNA] (PMID 25451590)
- shikonin inhibits the reaction [Antigen-Antibody Complex results in increased expression of NR4A1 mRNA] (PMID 25451590)
- shikonin inhibits the reaction [Calcimycin results in increased expression of NR4A1 mRNA] (PMID 25451590)
- shikonin inhibits the reaction [Antigen-Antibody Complex results in increased expression of NR4A2 mRNA] (PMID 25451590)
- shikonin inhibits the reaction [Calcimycin results in increased expression of NR4A2 mRNA] (PMID 25451590)
- shikonin inhibits the reaction [Antigen-Antibody Complex results in increased expression of NR4A3 mRNA] (PMID 25451590)
- shikonin inhibits the reaction [Calcimycin results in increased expression of NR4A3 mRNA] (PMID 25451590)
- shikonin inhibits the reaction [Antigen-Antibody Complex results in increased expression of OLR1 mRNA] (PMID 25451590)
- shikonin inhibits the reaction [[Tobacco Smoke Pollution results in increased abundance of Particulate Matter] which results in increased expression of PKM protein] (PMID 35787437)
- shikonin inhibits the reaction [Calcimycin results in increased expression of PLK3 mRNA] (PMID 25451590)
- shikonin inhibits the reaction [Calcimycin results in increased expression of PPP1R15A mRNA] (PMID 25451590)
- shikonin inhibits the reaction [Antigen-Antibody Complex results in increased expression of PTGS2 mRNA] (PMID 25451590)
- shikonin inhibits the reaction [Calcimycin results in increased expression of PTGS2 mRNA] (PMID 25451590)
- shikonin inhibits the reaction [Benzene results in increased expression of RELA protein] (PMID 36306860)
- shikonin promotes the reaction [RIPK1 protein binds to RIPK3 protein] (PMID 23261677)
- shikonin inhibits the reaction [Antigen-Antibody Complex results in increased expression of SERPINE1 mRNA] (PMID 25451590)
- shikonin inhibits the reaction [Antigen-Antibody Complex results in increased expression of TAGAP mRNA] (PMID 25451590)
- shikonin inhibits the reaction [Calcimycin results in increased expression of TAGAP mRNA] (PMID 25451590)
- shikonin inhibits the reaction [Antigen-Antibody Complex results in increased expression of TAGAP1 mRNA] (PMID 25451590)
- shikonin inhibits the reaction [Antigen-Antibody Complex results in increased expression of TNF mRNA] (PMID 25451590)
- shikonin inhibits the reaction [Benzene results in increased expression of TNF mRNA] (PMID 36306860)
- shikonin inhibits the reaction [Calcimycin results in increased expression of TNF mRNA] (PMID 25451590)
- shikonin inhibits the reaction [[Tobacco Smoke Pollution results in increased abundance of Particulate Matter] which results in increased expression of TNF protein] (PMID 35787437)
- shikonin inhibits the reaction [Antigen-Antibody Complex results in increased expression of ZFP36 mRNA] (PMID 25451590)
- shikonin inhibits the reaction [Calcimycin results in increased expression of ZFP36 mRNA] (PMID 25451590)
- shikonin inhibits the reaction [Antigen-Antibody Complex results in increased expression of ZFP36L1 mRNA] (PMID 25451590)

Effects on cell and tissue processes:
- shikonin inhibits the reaction [[Tobacco Smoke Pollution results in increased abundance of Particulate Matter] which results in increased collagen fibril organization], in Lung (PMID 35787437)
- shikonin inhibits the reaction [Antigen-Antibody Complex results in increased positive regulation of mast cell degranulation], in Bone Marrow, Mast Cells, Cells, Cultured (PMID 25451590)
- shikonin inhibits the reaction [Antigen-Antibody Complex results in increased positive regulation of phosphoprotein phosphatase activity], in Bone Marrow, Mast Cells, Cells, Cultured (PMID 25451590)
- Acetylcysteine inhibits the reaction [shikonin results in increased programmed necrotic cell death], in NIH 3T3 Cells (PMID 23261677)
- necrostatin-1 inhibits the reaction [shikonin results in increased programmed necrotic cell death], in NIH 3T3 Cells (PMID 23261677)
- [shikonin promotes the reaction [RIPK1 protein binds to RIPK3 protein]] which results in increased programmed necrotic cell death, in NIH 3T3 Cells (PMID 23261677)
- [shikonin results in increased abundance of Reactive Oxygen Species] which results in increased programmed necrotic cell death, in NIH 3T3 Cells (PMID 23261677)
- shikonin results in increased programmed necrotic cell death, in NIH 3T3 Cells (PMID 23261677)
- shikonin inhibits the reaction [[Benzene results in increased RNA methylation] which results in increased abundance of N-methyladenosine], in Testis (PMID 36306860)
